# Aztreonam (JP18/USP/INN)
KEGG drug D00240
Also called: Azactam (TN)

[Properties]
  Formula: C13H17N5O8S2
  Exact mass: 435.0519
  Mol weight: 435.44

[Efficacy]
  Antibacterial, Cell wall biosynthesis inhibitor

[Diseases]
  Urinary tract infections

[Targets]
  penicillin binding protein

[Pathways of the targets]
  Peptidoglycan biosynthesis (ko00550)

[Class]
  Antibacterial
  DG01710  beta-Lactam antibiotic
  DG01454  Monobactam
  DG01804  Oxyimino beta-lactam

[Classification]
  Anatomical Therapeutic Chemical (ATC) classification > J ANTIINFECTIVES FOR SYSTEMIC USE > J01 ANTIBACTERIALS FOR SYSTEMIC USE > J01D OTHER BETA-LACTAM ANTIBACTERIALS > J01DF Monobactams > J01DF01 Aztreonam
  USP drug classification > Antibacterials > Antibacterials, Other > Aztreonam
  USP drug classification > Respiratory Tract/Pulmonary Agents > Cystic Fibrosis Agents > Inhaled Anti-infectives > Aztreonam
  Therapeutic category of drugs in Japan > 6  Agents against pathologic organisms and parasites > 61  Antibiotics > 612  Acting mainly on gram-negative bacteria > 6122  Monobactams
  Drug groups > Antibacterial > DG01710  beta-Lactam antibiotic > DG01454  Monobactam > DG00589  Aztreonam
  Drug groups > Antibacterial > DG01804  Oxyimino beta-lactam > DG00589  Aztreonam
  Antimicrobials > Antibacterials > Cell wall biosynthesis inhibitor, beta-lactam > Monobactam
  Drugs listed in the Japanese Pharmacopoeia > Chemicals

[Comment]
  Same as: C06840
  Therapeutic category: 6122
  ATC code: J01DF01
  Chemical structure group: DG00589
  Product (DG00589): D00240<JP/US>
  Product (mixture): D12889<US>

[Cross-references]
  CAS: 78110-38-0
  PubChem: 7847306
  LigandBox: D00240
  NIKKAJI: J20.598B
